MNXR121737: RXN-4662.c

Reaction: FADH2 (MNXM1105762) + (Z)-4-hydroxy-3-methylbut-2-enal (MNXM14584) + adenine (MNXM168) + 2 H(+) (MNXM1) = FAD (MNXM1364149) + cis-zeatin (MNXM733190) + H2O (WATER)
Mass and charge balanced.
Compounds:
- FADH2 (MNXM1105762; chebi:58307), C27H33N9O15P2, charge -2, SMILES CC1=CC2=C(C=C1C)N(C[C@H](O)[C@H](O)[C@H](O)COP(=O)([O-])OP(=O)([O-])OC[C@H]1O[C@@H](N3C=NC4=C3N=CN=C4N)[C@H](O)[C@@H]1O)C1=C(N2)C(=O)NC(=O)N1
- (Z)-4-hydroxy-3-methylbut-2-enal (MNXM14584; chebi:133364), C5H8O2, charge 0, SMILES C/C(=C/C=O)CO
- adenine (MNXM168; chebi:16708), C5H5N5, charge 0, SMILES NC1=C2N=CNC2=NC=N1
- H(+) (MNXM1; mnx:PROTON), H, charge 1, SMILES [H+]
- FAD (MNXM1364149; chebi:57692), C27H33N9O15P2, charge 0, SMILES CC1=CC2=C(C=C1C)N(C[C@H](O)[C@H](O)[C@H](O)COP(=O)(O)OP(=O)(O)OC[C@H]1O[C@@H](N3C=NC4=C3N=CN=C4N)[C@H](O)[C@@H]1O)C1=NC(=O)NC(=O)C1=N2
- cis-zeatin (MNXM733190; chebi:46570), C10H13N5O, charge 0, SMILES C/C(=C/CNC1=NC=NC2=C1N=CN2)CO
- H2O (WATER; mnx:WATER), H2O, charge 0, SMILES [H]O[H]
EC numbers: 1.5.99; 1.5.99.12 (cytokinin dehydrogenase)

The same reaction in each source database:
- MetaCyc RXN-4662: cis-zeatin + H2O + FAD + H+ => 3-methyl-4-cis-hydroxy-2-butenal + adenine + FADH2
- ModelSEED rxn23970 (RXN-4662.c): H2O + FAD + cis-Zeatin = Adenine + FADH2 + 3-methyl-4-cis-hydroxy-2-butenal
- ModelSEED rxn30847 (RXN-4662; reac_780): H2O + FAD + cis-Zeatin = Adenine + FADH2 + 3-methyl-4-cis-hydroxy-2-butenal
